L-cysteine biosynthesis V (mycobacteria)

Organisms with evidence: Mycobacterium tuberculosis H37Rv
Source: MetaCyc

Identifier: PWY-7289
Pathway class: L-cysteine Biosynthesis
Linked pathways: O-phospho-L-serine -> L-serine biosynthesis I
Expected taxonomic range: Bacteria

Steps:
1. a [CysO sulfur-carrier protein]-Gly-NH-CH2-C(O)-S-L-cysteine + H2O => a [CysO sulfur-carrier protein]-Gly-Gly + L-cysteine + H+ (EC 3.13.1.6; RXN-14567)
   enzyme: [CysO sulfur-carrier protein]-S-L-cysteine hydrolase [Mycobacterium tuberculosis], encoded by mec (Rv1334); cofactors: Zn2+
   follows step 4
2. a [CysO sulfur-carrier protein]-Gly-Gly + ATP + H+ => a [CysO sulfur-carrier protein]-Gly-Gly-adenylate + diphosphate (RXN-14564)
   enzyme: [sulfur-carrier protein CysO]--sulfur ligase [Mycobacterium tuberculosis], encoded by moeZ (Rv3206c)
3. a [CysO sulfur-carrier protein]-Gly-Gly-adenylate + a sulfurated [sulfur carrier] + a reduced unknown electron carrier => a [CysO sulfur-carrier protein]-thiocarboxylate + an unsulfurated [sulfur carrier] + AMP + an oxidized unknown electron carrier + H+ (RXN-14565)
   enzyme: [sulfur-carrier protein CysO]--sulfur ligase [Mycobacterium tuberculosis], encoded by moeZ (Rv3206c)
4. O-phospho-L-serine + a [CysO sulfur-carrier protein]-thiocarboxylate => a [CysO sulfur-carrier protein]-Gly-NH-CH2-C(O)-S-L-cysteine + phosphate (EC 2.5.1.113; RXN-14566)
   enzyme: CysO-thiocarboxylate-dependent cysteine synthase [Mycobacterium tuberculosis], encoded by cysM (Rv1336); cofactors: pyridoxal 5'-phosphate

Genes (3): mec, moeZ, cysM
